L-ornithine biosynthesis I

Organisms with evidence: Saccharomyces cerevisiae, Corynebacterium glutamicum ATCC 13032, Escherichia coli str. K-12 substr. MG1655, Bacillus subtilis, Pseudomonas aeruginosa
Source: MetaCyc

Reactions in order:
1. L-glutamate + acetyl-CoA <=> H+ + N-acetyl-L-glutamate + coenzyme A (EC 2.3.1.1; N-ACETYLTRANSFER-RXN)
   enzyme: acetylglutamate synthase, gene not recorded
   enzyme: N-acetylglutamate synthase, gene not recorded (protein ArgJ)
   enzyme: L-glutamate N-acetyltransferase [Saccharomyces cerevisiae], encoded by ARG7 (YMR062C); located in mitochondrial lumen, mitochondrion
   enzyme: L-glutamate N-acetyltransferase [Corynebacterium glutamicum], encoded by cg3035 (Q8NM40)
   enzyme: N-acetylglutamate synthase [Escherichia coli], encoded by argA (b2818); inhibited by Cd2+, Cu2+, O-[L-norvalyl-5]-isourea, L-arginine, L-indospicine, Zn2+, L-citrulline, Hg2+; located in cytosol
   enzyme: N-acetylglutamate synthase [Bacillus subtilis], encoded by argJ; located in cytosol
   enzyme: N-acetylglutamate synthase [Saccharomyces cerevisiae], encoded by ARG2
2. N-acetyl-L-glutamate + ATP <=> N-acetylglutamyl-phosphate + ADP (EC 2.7.2.8; ACETYLGLUTKIN-RXN)
   enzyme: acetylglutamate kinase, gene not recorded
   enzyme: acetylglutamate kinase, gene not recorded (protein ArgB); inhibited by L-arginine
   enzyme: acetylglutamate kinase [Escherichia coli], encoded by argB (b3959); cofactors: Mg2+; located in cytosol
   enzyme: acetylglutamate kinase [Bacillus subtilis], encoded by argB
   enzyme: acetylglutamate kinase [Saccharomyces cerevisiae], encoded by ARG5,6
3. H+ + N-acetylglutamyl-phosphate + NADPH <=> N-acetyl-L-glutamate 5-semialdehyde + NADP+ + phosphate (EC 1.2.1.38; N-ACETYLGLUTPREDUCT-RXN)
   enzyme: N-acetylglutamylphosphate reductase, gene not recorded
   enzyme: N-acetyl-γ-glutamyl-phosphate reductase, gene not recorded
   enzyme: N-acetylglutamylphosphate reductase [Escherichia coli], encoded by argC (b3958); inhibited by Ni2+, Mn2+, Zn2+, Fe2+, Cu2+, a sulfhydryl reagent; located in cytosol
   enzyme: N-acetylglutamylphosphate reductase [Bacillus subtilis], encoded by argC
   enzyme: N-acetylglutamylphosphate reductase [Saccharomyces cerevisiae], encoded by ARG5,6
4. L-glutamate + N-acetyl-L-glutamate 5-semialdehyde <=> N-acetyl-L-ornithine + 2-oxoglutarate (EC 2.6.1.11; ACETYLORNTRANSAM-RXN)
   enzyme: acetylornithine aminotransferase, gene not recorded; cofactors: pyridoxal 5'-phosphate
   enzyme: N-acetylornithine aminotransferase [Escherichia coli], encoded by gabT (b2662), astC (b1748); cofactors: pyridoxal 5'-phosphate; located in cytosol
   enzyme: acetylornithine aminotransferase, gene not recorded
   enzyme: N-acetylornithine aminotransferase [Escherichia coli], encoded by argD (b3359); cofactors: pyridoxal 5'-phosphate; inhibited by Cu2+, Fe2+, a sulfhydryl reagent; located in cytosol
   enzyme: acetylornithine transaminase [Pseudomonas aeruginosa], encoded by aruC (PA0895)
   enzyme: N-acetylornithine aminotransferase [Bacillus subtilis], encoded by argD
   enzyme: N-acetylornithine aminotransferase [Saccharomyces cerevisiae], encoded by ARG8
5. N-acetyl-L-ornithine + H2O => L-ornithine + acetate (EC 3.5.1.16; ACETYLORNDEACET-RXN)
   enzyme: acetylornithine deacetylase [Escherichia coli], encoded by argE (b3957); cofactors: Zn2+; activated by glutathione, phosphate, Co2+; inhibited by acetate (competitive), L-ornithine (competitive), sodium fluoride (uncompetitive), a sulfhydryl reagent, N-α-acetyl-DL-norvaline, EDTA, Ni2+, Zn2+, Cd2+, Cu2+; located in cytosol
   enzyme: N-acetylornithinase, gene not recorded
   enzyme: acetylornithine deacetylase [Bacillus subtilis], encoded by argE

Genes (14): ARG7, cg3035, argA, argJ, ARG2, argB, ARG5,6, argC, gabT, astC, argD, aruC, ARG8, argE

Identifier: GLUTORN-PWY
Pathway class: L-Ornithine Biosynthesis
Part of: L-arginine biosynthesis I (via L-ornithine)
Expected taxonomic range: Archaea; Bacteria
Key reactions: acetylornithine deacetylase
